Organism: Mus musculus
Source: CORUM 5.0

Subunits:
Rab11fip2
Reps1

Complex: Fip2-Rab11-Reps1 complex